Pathway figure: Annotated functions of the extracted pathway network
Paper: Predicting stage-specific cancer related genes and their dynamic modules by integrating multiple datasets. Chaima Aouiche, et al. BMC Bioinformatics. 2019;20(Suppl 7):194. PMC6509867, F8
Automatic matches of the figure's words to Homo sapiens gene names (unchecked): TRA, LAT, EGFR, MAZ, WNK3, AN, CA1, CLOCK, TUNAR, GNAL, GAL, GAN

Caption: The annotated functions of the extracted pathway network. This figure illustrated the different pathways functions enriched at every pathology stage and the highlighted (a), (b), (c), (d) and (f) cases determine the main histories functions detected in this pathway network. The color of nodes represent the cancer stages
